TRIOBP (TRIO and F-actin binding protein)
Homo sapiens, PhosphoSitePlus regulatory sites

Protein type: Actin-binding; Cytoskeletal; Motility/polarity/chemotaxis
UniProt: Q9H2D6-5

Modified sites with a known effect (2):
- T221 phosphorylation: RRKWFEAtDSRTPEV | function: molecular association, regulation; intracellular localization | protein binding: TRF1 (disrupted) | note: required for dissociation of telomeric TRF1 at prophase or early prometaphase | PMID 24692559
- T457 phosphorylation: QAEEREHtLRRCQQE | function: molecular association, regulation; intracellular localization | process: cell cycle regulation | protein binding: TRF1 (induced) | note: required for accurate chromosome segregation; localized to centrosome during mitosis | PMID 22820163; 24692559
